UMP biosynthesis via salvage pathway in Drosophila melanogaster (Fruit fly)

Class: Pyrimidine metabolism

Sub-pathway: UMP from uridine
Step 1 of 1: Uridine-cytidine kinase, gene Uck, UniProt Q9VC99, EC 2.7.1.48
  uridine + ATP = UMP + ADP + H(+) [RHEA:16825]
  cytidine + ATP = CMP + ADP + H(+) [RHEA:24674]
  Function: (Microbial infection) Required for optimal replication of E.chaffeensis in the immune tissues, hemocytes, and fat body.
